MNXR179628: S-ADENMETSYN-RXN

Reaction: diphosphate + S-adenosyl-L-methionine + phosphate = ATP + L-methionine
Not balanced or not checked.
Compounds:
- diphosphate (MNXM11; chebi:33019), HO7P2, charge -3, SMILES [H]OP(=O)([O-])OP(=O)([O-])[O-]
- S-adenosyl-L-methionine (MNXM1363767; chebi:59789), C15H23N6O5S, charge 1, SMILES C[S+](CC[C@H]([NH3+])C(=O)[O-])C[C@H]1O[C@@H](N2C=NC3=C2N=CN=C3N)[C@H](O)[C@@H]1O
- phosphate (MNXM9; chebi:43474), HO4P, charge -2, SMILES [H]OP(=O)([O-])[O-]
- ATP (MNXM3; chebi:30616), C10H12N5O13P3, charge -4, SMILES NC1=NC=NC2=C1N=CN2[C@@H]1O[C@H](COP(=O)([O-])OP(=O)([O-])OP(=O)([O-])[O-])[C@@H](O)[C@H]1O
- L-methionine (MNXM738804; chebi:57844), C5H11NO2S, charge 0, SMILES CSCC[C@H]([NH3+])C(=O)[O-]

The same reaction in each source database:
- ModelSEED rxn31073 (S-ADENMETSYN-RXN; reac_1299): ATP + L-Methionine = Phosphate + PPi + S-Adenosyl-L-methionine
